Automatic matches of the figure's words to Homo sapiens gene names (unchecked): EGFR, RAPGEF5, RASA1, ME2, RAG2, MAFK, NLRP3, CDK9, PTPRF, PTK2, MAP2K1, MAP2K2, APOE

Caption: EGFR pathway (Qiagen Pathway Central) shown as an interacting network for samples with maximal (top) or minimal (bottom) PAL in colorectal cancer (left) vs normal colon (right). Green/red arrows indicate activation/inhibition interactions, respectively. The color depth of transcript nodes reflects the extent of node activation (logarithms of the expression fold change for each node, the reference is the geometric average between expression levels in all samples in the respective groups). Visualized using Oncobox software.
Paper: Human blood serum can donor-specifically antagonize effects of EGFR-targeted drugs on squamous carcinoma cell growth. Dmitry Kamashev, et al. Heliyon. 2021 Mar;7(3):e06394. PMC7966997, SF1
Pathway figure: EGFR pathway (Qiagen Pathway Central) shown as an interacting network for samples with maximal (top) or minimal (bottom) PAL in colorectal cancer (left) vs normal colon (right)
